# Anemia
Organism: Homo sapiens
Source: DisGeNet, disease

Members (31):
AGT, ASPG, ATG5, ATG7, ATP7A, CDK6, CSF2, CSF3, EPO, GSR, HAMP, HOXD13, HP, IFNA2, IGF2, IL2, IL3, KRAS, MTHFR, NUP98, PARP1, PRL, PTH, REN, SLC25A37, SLC40A1, SLC46A1, SOD2, TNF, TNFRSF10A, TYMS